Relations of Homo sapiens CLCN2 in Comparative Toxicogenomics Database, through Pathway Commons

CLCN2 is affected by 2,3,7,8-tetrachlorodibenzodioxine [PMID 27913140]; N(alpha)-methyl-L-tryptophan [PMID 31054353]; RU-0211 [PMID 15213059]; acrylamide [PMID 32763439]; all-trans-retinoic acid [PMID 33167477]; butanal [PMID 26079696]; copper(II) sulfate [PMID 19549813]; cyclosporin A [PMID 19770486, 25562108]; sunitinib [PMID 31533062]; trichostatin A [PMID 24935251].